# Glyceraldehyde-3-phosphate dehydrogenase (UniProt Q2QJG6, BMDBP01095)

Organism: Bos taurus
Type: enzyme
General function: Carbohydrate transport and metabolism

## Reactions
D-Glyceraldehyde 3-phosphate + NAD + Hydrogen phosphate <=> Glyceric acid 1,3-biphosphate + NADH
D-Glyceraldehyde 3-phosphate + NAD => Glyceric acid 1,3-biphosphate + Hydrogen phosphate + NADH

## Associated metabolites
NADH